# YhcF - Listeriaceae

Organism: Listeriaceae
Source: RegPrecise 3
Regulator type: Transcription factor
Genomes: Listeria monocytogenes EGD-e (3 genes); Listeria innocua Clip11262 (3 genes); Listeria welshimeri serovar 6b str. SLCC5334 (3 genes); Listeria seeligeri serovar 1/2b str. SLCC3954 (3 genes)
Most common sites: AGTGTACTATTTACTTAATACACT, AGTGTACTATTTAATTAATACACT

Regulated gene orthologs, most conserved first:
- yhcF (Transcriptional regulator, GntR family): 4 of 4 genomes (lmo1725, lin1836, lwe1742, lse_1696)
- yhcG (ABC-type multidrug transport system, ATPase component): 4 of 4 genomes (lmo1724, lin1835, lwe1741, lse_1695)
- yhcI (ABC-type multidrug transport system, permease component): 4 of 4 genomes (lmo1723, lin1834, lwe1740, lse_1694)

Biological process: Multidrug efflux; Multidrug resistance
Regulator family: GntR/Others
